Organism: Homo sapiens
Source: CellTypist, cell type

Members (5):
1. ARHGEF15, CMTM5, ITGA2B, PF4, XCR1

Category: Megakaryocytes/platelets